Receptor: SLC22A2
Organism: Homo sapiens
Protein name: Solute carrier family 22 member 2

Ligands in cell-cell communication lists:
- Choline: listed by MEBOCOST; metabolite transporter
- Debrisoquine: listed by MEBOCOST; metabolite transporter
- Dopamine: listed by MEBOCOST; metabolite transporter
- Histamine: listed by MEBOCOST; metabolite transporter
- Indomethacin: listed by MetaLinksDB; metabolite inhibition; score 700
- Norepinephrine: listed by MEBOCOST; metabolite transporter
- Prostaglandin E2: listed by MEBOCOST; metabolite transporter
- Prostaglandin F2a: listed by MEBOCOST; metabolite transporter
- Serotonin: listed by MEBOCOST; metabolite transporter